Pathway figure: ARV entry and signal pathways involved in this process
Paper: Cell Entry of Avian Reovirus Follows a Caveolin-1-mediated and Dynamin-2-dependent Endocytic Pathway That Requires Activation of p38 Mitogen-activated Protein Kinase (MAPK) and Src Signaling Pathways as Well as Microtubules and Small GTPase Rab5 Protein. Wei R. Huang, et al. J Biol Chem. 2011 Sep 2;286(35):30780-30794. PMC3162439, F9
Automatic matches of the figure's words to Homo sapiens gene names (unchecked): AIMP2, SRC, FGR, FYN, YES1, KRAS, HRAS, NRAS, MAPK1, MAPK3, MAPK11, MAPK12, MAPK13, MAPK14, MAPK8, MAPK9, MAPK10, CRK, GRAP2, AHSA1, POLDIP2, AKT1, RAC1, RAC2, RAC3, RHOG, RNASE1, AGFG1, RAB10, RAB11A, RAB11B, RAB12, RAB13, RAB14, RAB15, RAB17, RAB18, RAB19, RAB1A, RAB1B, RAB1C, RAB20, RAB21, RAB22A, RAB23, RAB24, RAB25, RAB26, RAB27A, RAB27B, RAB28, RAB2A, RAB2B, RAB30, RAB31, RAB32, RAB33A, RAB33B, RAB34, RAB35, RAB36, RAB37, RAB38, RAB39A, RAB39B, RAB3A, RAB3B, RAB3C, RAB3D, RAB40A, RAB40AL, RAB40B, RAB40C, RAB41, RAB42, RAB43, RAB44, RAB4A, RAB4B, RAB5A, RAB5B, RAB5C, RAB6A, RAB6B, RAB6C, RAB7A, RAB7B, RAB29, RAB8A, RAB8B, RAB9A, RAB9B, RABL2A, RABL2B, RABL3, IFT22

Caption: Model of ARV entry and signal pathways involved in this process. The incoming virion initially attached to the cell receptor is mediated by the outer capsid protein σC (, ) followed by receptor-mediated endocytosis. This study establishes the endocytic pathway used by ARV and the roles of various signaling molecules during ARV entry by examining the effects of selective inhibitors, DN mutants together with siRNAs targeting the caveolin-1 and dynamin-2. Left side depicts the major route of ARV entry, and the right side shows the signal pathways triggered by ARV. ARV induces Ras, p38 MAPK, Src, and Rac1 signaling during the early stage of the virus life cycle. Both p38 MAPK and Src were associated with caveolin-1 and dynamin-2 as demonstrated by reciprocal coimmunoprecipitation assays. p38 MAPK and Src signaling pathways triggered by ARV are involved in mediating phosphorylation of caveolin-1 and dynamin-2 expression. p38 MAPK and Src are upstream inducers of Rac1 facilitating cell syncytium formation.
